RAMAC (Homo sapiens): relations recorded in Comparative Toxicogenomics Database
This database curates links between chemicals and genes. Its gene-to-gene pairs are inferred by rule, often only because both genes are linked to the same chemical, so the cited papers may not show a direct effect.

RAMAC is affected by 17beta-hydroxy-5alpha-androstan-3-one [PMID 29581250]; 2-methylcholine [PMID 21179406]; CGP 52608 [PMID 28238834]; Copper [PMID 24690739]; FR900359 [PMID 37730182]; Lactic Acid [PMID 30851411]; atrazine [PMID 22378314]; benzo[a]pyrene [PMID 27901495]; copper(II) sulfate [PMID 19549813]; dicrotophos [PMID 28302478]; disulfiram [PMID 24690739]; formaldehyde [PMID 23649840]; paracetamol [PMID 22230336]; potassium chromate [PMID 22714537]; ribonucleotide; urethane [PMID 28818685].
RAMAC is in a complex with RORA.